Pathway figure: Representative cascade of the TGFB pathway
Paper: Activation of The Transforming Growth Factor-Beta Pathway in Bacterial Otitis Media. Yun-Woo Lee, et al. Ann Otol Rhinol Laryngol. ;120(3):204-213. PMC3081620, Fig. 1
Automatic matches of the figure's words to Homo sapiens gene names (unchecked): SMAD2, SMAD4, TF

Caption: A representative cascade of the TGF-β pathway. TGF-β1~3, TGF-β receptors (I & II), Smads, and transcriptional factor (TF) constitute the cascade. TGF-β ligands (including TGF-β1~3, activins, BMPs, etc.) with the assistance of accessory receptor (betaglycan) activate the formation of heterotetrameric complexes of type I and II serine/threonine kinase receptors which in turn activate the intracellular effectors of TGF-β signaling, Smad2/3 by phosphorylation. The action recruits Smad4 to the complex and translocate into the cellular nucleus where Smad/2/3/4, working together with a cellular context-specific transcriptional factor (TF), bind to DNA and trigger the expression of a battery of genes including collagens, fibronectins, laminins, etc. Eventually, the TGF-β signaling pathway leads to fibrotic responses.
